sporopollenin precursors biosynthesis

Organisms with evidence: Arabidopsis thaliana
Source: PlantCyc 17.0

Steps:
1. lauroyl-CoA + H2O => H+ + laurate + coenzyme A (EC 3.1.2.2)
   enzyme: acyl-CoA thioesterase [Arabidopsis thaliana], gene not recorded; evidence: PMID 14660652. Note: The recombinant Arabidopsis acyl-CoA thioesterase (encoded by ACH2) hydrolyzes both medium and long chain fatty acyl-CoAs. It has highest activity towards long chain fatty acyl-CoAs. Maximum rates were found with palmitoleoyl-CoA. The enzyme is insensitive to feedback inhibition by free coenzyme A. The ACH2 gene is highly expressed in mature tissues rather than in germinating seedlings where fatty acid beta-oxidation predominantly occurs. It indicates the role of the Arabidopsis ACH2, unlike what was suggested for the animal and yeast homologs, is not linked to fatty acid oxidation.
   enzyme: lauroyl-CoA thioesterase [Arabidopsis thaliana], gene not recorded; evidence: PMID 14660652. Note: The recombinant Arabidopsis acyl-CoA thioesterase (encoded by ACH2) hydrolyzes both medium and long chain fatty acyl-CoAs. It has highest activity towards long chain fatty acyl-CoAs. Maximum rates were found with palmitoleoyl-CoA. The enzyme is insensitive to feedback inhibition by free coenzyme A. The ACH2 gene is highly expressed in mature tissues rather than in germinating seedlings where fatty acid beta-oxidation predominantly occurs. It indicates the role of the Arabidopsis ACH2, unlike what was suggested for the animal and yeast homologs, is not linked to fatty acid oxidation.
2. laurate + a reduced [NADPH-hemoprotein reductase] + dioxygen => 7-hydroxylaurate + an oxidized [NADPH-hemoprotein reductase] + H2O (EC 1.14.14.130)
   enzyme: laurate in-chain hydroxylase [Arabidopsis thaliana], encoded by CYP703A2 (AT1G01280)
3. coenzyme A + 7-hydroxylaurate + ATP => 7-hydroxylauroyl-CoA + pyrophosphate + AMP (EC 6.2.1.2, 6.2.1.3)
   enzyme: fatty acyl-CoA synthetase [Arabidopsis thaliana], encoded by ACOS5 (AT1G62940); located in cytoplasm; evidence: PMID 19218397. Note: ACOS5 (AT1G62940) is an acyl-CoA synthase and is preferentially expressed in the flowers. It is proposed to be involved in sporopollenin monomer biosynthesis. ACOS5 mutant produced no pollen in mature anthers. Pollen wall formation was severely compromised with an apparently lack of sporopollenin. In vitro enzyme assay of the recombinant protein indicated broad substrate specificity for medium- to long-chain fatty acids, with a preference for substituted fatty acids carrying a hydroxyl group at position C8 to C16.
4. 7-hydroxylauroyl-CoA + 3 malonyl-CoA + 2 H+ => 2-(8-hydroxy-2-oxotridecyl)-6-oxopyran-4-olate + 3 CO2 + 4 coenzyme A
   no enzyme is linked to this step in the database
5. 2-(8-hydroxy-2-oxotridecyl)-6-oxopyran-4-olate + NADPH + H+ => 2-(2,8-dihydroxytridecyl)-6-oxopyran-4-olate + NADP+ (EC 1.1.1)
   no enzyme is linked to this step in the database
6. 7-hydroxylauroyl-CoA + 2 NADPH + 2 H+ => dodecane-1,7-diol + coenzyme A + 2 NADP+ (EC 1.2.1.84)
   no enzyme is linked to this step in the database
   follows step 3
7. stearoyl-CoA + H2O => H+ + stearate + coenzyme A (EC 3.1.2.2)
   enzyme: acyl-CoA thioesterase [Arabidopsis thaliana], gene not recorded; evidence: PMID 14660652. Note: The recombinant Arabidopsis acyl-CoA thioesterase (encoded by ACH2) hydrolyzes both medium and long chain fatty acyl-CoAs. It has highest activity towards long chain fatty acyl-CoAs. Maximum rates were found with palmitoleoyl-CoA. The enzyme is insensitive to feedback inhibition by free coenzyme A. The ACH2 gene is highly expressed in mature tissues rather than in germinating seedlings where fatty acid beta-oxidation predominantly occurs. It indicates the role of the Arabidopsis ACH2, unlike what was suggested for the animal and yeast homologs, is not linked to fatty acid oxidation.
   enzyme: stearoyl-CoA thioesterase [Arabidopsis thaliana], gene not recorded; evidence: PMID 14660652. Note: The recombinant Arabidopsis acyl-CoA thioesterase (encoded by ACH2) hydrolyzes both medium and long chain fatty acyl-CoAs. It has highest activity towards long chain fatty acyl-CoAs. Maximum rates were found with palmitoleoyl-CoA. The enzyme is insensitive to feedback inhibition by free coenzyme A. The ACH2 gene is highly expressed in mature tissues rather than in germinating seedlings where fatty acid beta-oxidation predominantly occurs. It indicates the role of the Arabidopsis ACH2, unlike what was suggested for the animal and yeast homologs, is not linked to fatty acid oxidation.
8. stearate + dioxygen + a reduced [NADPH-hemoprotein reductase] => 18-hydroxystearate + an oxidized [NADPH-hemoprotein reductase] + H2O (EC 1.14.14.80)
   enzyme: stearate ω-hydroxylase [Arabidopsis thaliana], encoded by CYP704B1 (AT1G69500); evidence: PMID 19700560. Note: The cDNA of CYP704B1 was expressed in yeast cells. The enzyme activity was demonstrated in an in vitro enzyme assay, where palmitate was transformed to 16-hydroxypalmitate. In addition to palmitate, CYP704B1 also acted on oleate, linoleate, α-linolenate and 9,10-epoxystearate. Laurate was a poor substrate. Phenolics such as cinnamate, p-coumarate, ferulate, sinapate and p-coumaroyl shikimate were not metabolized. CYP704B1 had an anther-specific expression pattern and is highly coexpressed with CYP703A2, an in-chain fatty acid hydroxylase also involved in exine biosynthesis. CYP704B1 mutant plants have impaired pollen walls that lack a normal exine layer.
9. 18-hydroxystearate + coenzyme A + ATP => 18-hydroxystearoyl-CoA + pyrophosphate + AMP (EC 6.2.1.3)
   no enzyme is linked to this step in the database
10. 18-hydroxystearoyl-CoA + 2 NADPH + 2 H+ => 1,18-octadecane-diol + coenzyme A + 2 NADP+ (EC 1.2.1.84)
   no enzyme is linked to this step in the database
11. oleoyl-CoA + H2O => H+ + oleate + coenzyme A (EC 3.1.2.2)
   enzyme: cytochrome P450 fatty acid omega-hydroxylase [Petunia x hybrida], encoded by CYP86A22; evidence: PMID 19940120. Note: A cDNA clone was isolated from developing stigmas of Petunia x hybrida. The cloned sequence showed the characteristic motifs of cytochrome P450 genes, including the heme binding and oxygen activating motifs. The gene named CYP86A22 shared sequence identity with plant fatty acid ω-hydroxylases. Organ specific expression studies showed that transcripts accumulate in developing stigmas. The enzyme catalyzes the conversion of linoleoyl-CoA to linoleate. The study also demonstrated that CYP86A22 derived ω-fatty acids are precursors to the triacylglyceride and diacylglyceride estolides.
   enzyme: acyl-CoA thioesterase [Arabidopsis thaliana], gene not recorded; evidence: PMID 14660652. Note: The recombinant Arabidopsis acyl-CoA thioesterase (encoded by ACH2) hydrolyzes both medium and long chain fatty acyl-CoAs. It has highest activity towards long chain fatty acyl-CoAs. Maximum rates were found with palmitoleoyl-CoA. The enzyme is insensitive to feedback inhibition by free coenzyme A. The ACH2 gene is highly expressed in mature tissues rather than in germinating seedlings where fatty acid beta-oxidation predominantly occurs. It indicates the role of the Arabidopsis ACH2, unlike what was suggested for the animal and yeast homologs, is not linked to fatty acid oxidation.
   enzyme: oleoyl-CoA thioesterase [Arabidopsis thaliana], gene not recorded; evidence: PMID 14660652. Note: The recombinant Arabidopsis acyl-CoA thioesterase (encoded by ACH2) hydrolyzes both medium and long chain fatty acyl-CoAs. It has highest activity towards long chain fatty acyl-CoAs. Maximum rates were found with palmitoleoyl-CoA. The enzyme is insensitive to feedback inhibition by free coenzyme A. The ACH2 gene is highly expressed in mature tissues rather than in germinating seedlings where fatty acid beta-oxidation predominantly occurs. It indicates the role of the Arabidopsis ACH2, unlike what was suggested for the animal and yeast homologs, is not linked to fatty acid oxidation.
12. oleate + dioxygen + a reduced [NADPH-hemoprotein reductase] => 18-hydroxyoleate + an oxidized [NADPH-hemoprotein reductase] + H2O (EC 1.14.14.80)
   enzyme: oleate ω-hydroxylase [Arabidopsis thaliana], encoded by CYP704B1 (AT1G69500); evidence: PMID 19700560. Note: The cDNA of CYP704B1 was expressed in yeast cells. The enzyme activity was demonstrated in an in vitro enzyme assay, where palmitate was transformed to 16-hydroxypalmitate. In addition to palmitate, CYP704B1 also acted on oleate, linoleate, α-linolenate and 9,10-epoxystearate. Laurate was a poor substrate. Phenolics such as cinnamate, p-coumarate, ferulate, sinapate and p-coumaroyl shikimate were not metabolized. CYP704B1 had an anther-specific expression pattern and is highly coexpressed with CYP703A2, an in-chain fatty acid hydroxylase also involved in exine biosynthesis. CYP704B1 mutant plants have impaired pollen walls that lack a normal exine layer.
   enzyme: oleate ω-hydroxylase [Oryza sativa], encoded by CYP704B2; evidence: PMID 20086189. Note: CYP704B2 is a p450 monoxygenase that is involved in cutin biosynthesis. Plants with mutations in CYP704B2 are male sterile with defects in pollen exine development and almost completely lack cutin monomers on their anthers. Enzymatic assays with CYP704B2 expressed in yeast demonstrate that this protein catalyzes the ω-hydroxylation of several fatty acids including palmitate, oleate, linoleate, and α-linolenate. It did not show any activity against two other potential cutin monomer precursors laurate and 9,10-epoxystearate in this assay.. Further analyses using cyp704B2 plant extracts and the yeast-expressed enzyme demonstrated that palmitate is most likely to be the endogenous substrate of this enzyme. Fatty acyl-CoAs could also act as substrates of this enzyme, but that activity could not be assayed in the yeast experimental set-up. It was also impossible to determine whether this enzyme contributes to sporopollenin precursors biosynthesis, but it may play a role in that important process as well. CYP704B2 transcripts appear to be expressed in microspores and the tapetal cell layer of anthers, consistent with the cyp704B2 mutant phenotype and with the proposed role of this protein in anther cutin biosynthesis. Interestingly, putative orthologs of this gene in other plant species appear to be expressed in reproductive organs and might share similar biological and biochemical functions from bryophytes to flowering plants.
13. 18-hydroxyoleate + coenzyme A + ATP => 18-hydroxyoleoyl-CoA + pyrophosphate + AMP (EC 6.2.1.3)
   no enzyme is linked to this step in the database
14. 18-hydroxyoleoyl-CoA + 2 NADPH + 2 H+ => (9Z)-octadec-9-ene-1,18-diol + coenzyme A + 2 NADP+ (EC 1.2.1.84)
   no enzyme is linked to this step in the database
15. palmitoyl-CoA + H2O => H+ + palmitate + coenzyme A (EC 3.1.2.2)
   enzyme: acyl-CoA thioesterase [Arabidopsis thaliana], gene not recorded; evidence: PMID 14660652. Note: The recombinant Arabidopsis acyl-CoA thioesterase (encoded by ACH2) hydrolyzes both medium and long chain fatty acyl-CoAs. It has highest activity towards long chain fatty acyl-CoAs. Maximum rates were found with palmitoleoyl-CoA. The enzyme is insensitive to feedback inhibition by free coenzyme A. The ACH2 gene is highly expressed in mature tissues rather than in germinating seedlings where fatty acid beta-oxidation predominantly occurs. It indicates the role of the Arabidopsis ACH2, unlike what was suggested for the animal and yeast homologs, is not linked to fatty acid oxidation.
   enzyme: palmitoyl-CoA thioesterase [Arabidopsis thaliana], gene not recorded; evidence: PMID 14660652. Note: The recombinant Arabidopsis acyl-CoA thioesterase (encoded by ACH2) hydrolyzes both medium and long chain fatty acyl-CoAs. It has highest activity towards long chain fatty acyl-CoAs. Maximum rates were found with palmitoleoyl-CoA. The enzyme is insensitive to feedback inhibition by free coenzyme A. The ACH2 gene is highly expressed in mature tissues rather than in germinating seedlings where fatty acid beta-oxidation predominantly occurs. It indicates the role of the Arabidopsis ACH2, unlike what was suggested for the animal and yeast homologs, is not linked to fatty acid oxidation.
16. palmitate + dioxygen + a reduced [NADPH-hemoprotein reductase] => 16-hydroxypalmitate + an oxidized [NADPH-hemoprotein reductase] + H2O (EC 1.14.14.80)
   enzyme: palmitate ω-hydroxylase [Arabidopsis thaliana], encoded by CYP704B1 (AT1G69500); evidence: PMID 19700560. Note: The cDNA of CYP704B1 was expressed in yeast cells. The enzyme activity was demonstrated in an in vitro enzyme assay, where palmitate was transformed to 16-hydroxypalmitate. In addition to palmitate, CYP704B1 also acted on oleate, linoleate, α-linolenate and 9,10-epoxystearate. Laurate was a poor substrate. Phenolics such as cinnamate, p-coumarate, ferulate, sinapate and p-coumaroyl shikimate were not metabolized. CYP704B1 had an anther-specific expression pattern and is highly coexpressed with CYP703A2, an in-chain fatty acid hydroxylase also involved in exine biosynthesis. CYP704B1 mutant plants have impaired pollen walls that lack a normal exine layer.
   enzyme: palmitate ω-hydroxylase [Oryza sativa], encoded by CYP704B2; evidence: PMID 20086189. Note: CYP704B2 is a p450 monoxygenase that is involved in cutin biosynthesis. Plants with mutations in CYP704B2 are male sterile with defects in pollen exine development and almost completely lack cutin monomers on their anthers. Enzymatic assays with CYP704B2 expressed in yeast demonstrate that this protein catalyzes the ω-hydroxylation of several fatty acids including palmitate, oleate, linoleate, and α-linolenate. It did not show any activity against two other potential cutin monomer precursors laurate and 9,10-epoxystearate in this assay.. Further analyses using cyp704B2 plant extracts and the yeast-expressed enzyme demonstrated that palmitate is most likely to be the endogenous substrate of this enzyme. Fatty acyl-CoAs could also act as substrates of this enzyme, but that activity could not be assayed in the yeast experimental set-up. It was also impossible to determine whether this enzyme contributes to sporopollenin precursors biosynthesis, but it may play a role in that important process as well. CYP704B2 transcripts appear to be expressed in microspores and the tapetal cell layer of anthers, consistent with the cyp704B2 mutant phenotype and with the proposed role of this protein in anther cutin biosynthesis. Interestingly, putative orthologs of this gene in other plant species appear to be expressed in reproductive organs and might share similar biological and biochemical functions from bryophytes to flowering plants.
17. 16-hydroxypalmitate + coenzyme A + ATP => 16-hydroxypalmitoyl-CoA + pyrophosphate + AMP (EC 6.2.1.3)
   no enzyme is linked to this step in the database
18. 16-hydroxypalmitoyl-CoA + 2 NADPH + 2 H+ => 1,16-hexadecane-diol + coenzyme A + 2 NADP+ (EC 1.2.1.84)
   no enzyme is linked to this step in the database

Genes (5): CYP703A2, ACOS5, CYP704B1, CYP86A22, CYP704B2

Identifier: PWY-6733
Pathway class: Metabolic Clusters; Plant Cell Structures
Expected taxonomic range: Embryophyta
References: PMID 21193572, 14713155

Summary:
Sporopollenin is a complex polymer that constitutes the outer (exine) layer of spores and pollen wall. The sporopollenin polymer confers on the exine physical strength, chemical inertness and elasticity. The chemical composition of sporopollenin remains poorly characterized due to its extreme resistance to chemical and biological degradations. However limited data indicates the presence of aliphatic polyhydroxy compounds and phenolic hydroxyl groups [PMID 14713155]. Several genes and their encoded enzymes involved in sporopollenin biosynthesis have been identified in the recent years [PMID 21193572, 19700560, 21193570, 17496121, 19218397]. The genetic and biochemical data further suggest that sporopollenin components include hydroxylated fatty acids and their derived tetraketide α-pyrones. The sporopollenin components are presumably coupled with ester and ether linkages. Nonetheless, the exact chemical nature of the sporopollenin polymer and its components still remains to be elucidated. For example, although in vitro enzyme characterization supports the presence of tetraketide α-pyrones but their occurrence in Arabidopsis has not been reported. CYP704B1, CYP703A2, ACOS5, PKSA, PKSB, TKPR1 and TKPR2 are tightly co-expressed.
